Positive regulation of cholesterol biosynthesis by PAQR3 by anchoring SREBF2-SCAP complex to the Golgi. (Human)
GO-CAM causal activity model. Organism: Homo sapiens.

Steps, upstream to downstream:
1. protein sequestering activity, enabled by INSIG1 [PMID 15899885, PMID 32322062]
   input: SREBF2 [PMID 15899885, PMID 32322062]; SCAP [PMID 32322062]
   occurs in: endoplasmic reticulum membrane [PMID 32322062]
   part of: SREBP-SCAP complex retention in endoplasmic reticulum (part of negative regulation of cholesterol biosynthetic process) [PMID 15899885, PMID 32322062]
   small-molecule activator (+): cholesterol
   is causally upstream of, negative effect (-) step 3 (MBTPS1 serine-type endopeptidase activity) [PMID 15899885, PMID 32322062]

2. protein-membrane adaptor activity, enabled by PAQR3 [PMID 26311497]
   input: SREBF2 [PMID 26311497]; SCAP [PMID 26311497]
   occurs in: Golgi membrane [PMID 26311497]
   part of: protein retention in Golgi apparatus (part of positive regulation of SREBP signaling pathway (part of positive regulation of cholesterol biosynthetic process)) [PMID 26311497]
   is causally upstream of, positive effect (+) step 3 (MBTPS1 serine-type endopeptidase activity) [PMID 26311497]

3. serine-type endopeptidase activity, enabled by MBTPS1 [PMID 11163209, PMID 21719679]
   input: SREBF2 [PMID 21719679]
   occurs in: Golgi membrane [PMID 9990022]
   part of: membrane protein intracellular domain proteolysis (part of positive regulation of cholesterol biosynthetic process) [PMID 21719679]
   provides input for step 4 (MBTPS2 metalloendopeptidase activity) [PMID 11163209, PMID 21719679]

4. metalloendopeptidase activity, enabled by MBTPS2 [PMID 11163209]
   input: SREBF2 [PMID 11163209]
   occurs in: Golgi membrane [PMID 16417584]
   part of: membrane protein intracellular domain proteolysis (part of positive regulation of cholesterol biosynthetic process) [PMID 11163209]
   is causally upstream of, positive effect (+) step 5 (KPNB1 nuclear import signal receptor activity) [PMID 10805775]

5. nuclear import signal receptor activity, enabled by KPNB1 [PMID 14645851]
   input: SREBF2 [PMID 14645851]
   occurs in: cytoplasm [PMID 14645851]
   part of: NLS-bearing protein import into nucleus (part of positive regulation of cholesterol biosynthetic process) [PMID 14645851]
   is causally upstream of, positive effect (+) step 6 (SREBF2 DNA-binding transcription factor activity, RNA polymerase II-specific) [PMID 14645851]

6. DNA-binding transcription factor activity, RNA polymerase II-specific, enabled by SREBF2 [PMID 12177166]
   occurs in: nucleus [PMID 15358760, PMID 32497488]
   part of: positive regulation of cholesterol biosynthetic process [PMID 12177166]

Gene products: INSIG1, KPNB1, MBTPS1, MBTPS2, PAQR3, SCAP, SREBF2